Target: EPM2AIP1
Organism: Homo sapiens
Identifier: Q7L775
Protein name: EPM2A-interacting protein 1

Regulation collected from pathway and interaction resources:
E2F4 (Transcription factor E2F4) regulates transcription of EPM2AIP1 [HTRIdb; PMID 17531812]
Small molecules without a cited paper, each acts on EPM2AIP1: 135398738, 4915 [CancerDrugsDB]
Binding partners, no direction known: ACTN1 [HuRI, InnateDB, IntAct; PMID 25416956, 32296183]; EPM2AIP1 [HuRI, IntAct; PMID 25416956, 32296183]; MAD2L1 [HINT, HuRI, IntAct; PMID 33961781, 32296183]; PRTFDC1 [HuRI, IntAct; PMID 25416956, 32296183]; SERPINF1 [HINT, HuRI, IntAct; PMID 25910212, 25416956, 32296183]; TRIM54 [HuRI, IntAct; PMID 25416956, 32296183]; VPS52 [HuRI, IntAct; PMID 25416956, 32296183]; ZBTB14 [HuRI, IntAct; PMID 25416956, 32296183]; ZIM2 [HuRI, IntAct; PMID 32296183]; ZSCAN18 [HINT, HuRI, IntAct; PMID 33961781, 32296183]

Intercellular roles and location: intracellular, transmembrane